Published model iJS747: Butanoate metabolism
Organism: Geobacter sulfurreducens PCA
2 reactions and 5 genes.
The model file names no subsystems; reactions are grouped by the subsystem or pathway that their identifiers have in BiGG, VMH, KEGG or MetaCyc, so a group may be only a fragment of its pathway.

- co2 + h2o <-> h + hco3 in the cytoplasm. carbonate dehydratase (HCO3 equilibration reaction) (EC 4.2.1.1), encoded by GSU0809 or GSU0067 or GSU2307 or GSU1442.
- btcoa + pi <-> butpi + coa in the cytoplasm. phosphate butyryltransferase (EC 2.3.1.19), encoded by GSU2706.

Genes: GSU0809, GSU0067, GSU2307, GSU1442, GSU2706